Reaction: D,L lactate (MNXM507444) [side 1] = D,L lactate (MNXM507444) [side 2]
Mass and charge balanced. Transport between compartments.

The same reaction in each source database:
- ModelSEED: D,L lactate [inside] = D,L lactate [outside]

Names: TrnRxn_cpd30644

Source identifiers: ModelSEED rxn39143
MetaNetX MNXR182750
